Shows the benefits of Warburg and molecular signaling
Advancing glioblastoma treatment by targeting metabolism. Jinyi Zhao, et al. Neoplasia. 2024 May;51(NA). PMC10950892, F2

Shows the benefits of Warburg and molecular signaling. Glycolysis and the tricarboxylic acid (TCA) cycle are directly controlled at a number of stages by the PI3K-AKT-mTOR signaling pathway, which is significantly dysregulated in glioblastoma. By encouraging increases in glucose transport and hexokinase activity (HK2), AKT may facilitate aerobic glycolysis. ACL-dependent conversion of citrate to cytosolic acetyl-CoA for fatty acid synthesis may also be encouraged by increased AKT activity. Increased glycolysis may encourage nucleotide synthesis and provide equivalents for REDOX that can reduce NADH. Glycolysis may be slowed down by inactive PKM2 by shifting intermediate metabolites to anabolic pathways. Pyruvate production may be switched from lactate to lactate instead of pyruvate if HIF1a is stabilized by mTORC1. Biorender was used to construct the figure

Automatic matches of the figure's words to Homo sapiens gene names (unchecked): RHEB, TSC1, TSC2, PTEN, HK2, GPI, G6PD, PGLS, PGD, HIF1A, EIF4E, PDK1, GLUD1, GLS
